CCL3
Organism: Homo sapiens
Protein name: C-C motif chemokine 3

Receptors in cell-cell communication lists:
1. CCR1 (C-C chemokine receptor type 1): listed by CellCall (via LIANA), CellChatDB (via LIANA), CellChatDB v2, CellPhoneDB (via LIANA), CellPhoneDB v5, CellTalkDB, Cellinker (via LIANA), ConnectomeDB2025, Guide to Pharmacology (via LIANA), ICELLNET (via LIANA), ICELLNET v2, Kirouac 2010 (via LIANA), LIANA consensus, LRdb, NicheNet v1, NicheNet v2, OmniPath ligrecextra, Pavlicev 2017, Qiao 2014, Ramilowski 2015, Raredon 2019, connectomeDB2020, iTALK; CCL signalling; secreted signaling; KEGG: hsa04060; Signaling by Chemokines; ligand-receptor; Chemokine: CC; secreted ligand; literature supported; stimulation; cytokine; CCL; PMID 24218476, 22633458, 10699158, 9115216, 12381680, 11170631, 9624164, 8530354, 10660125, 10202040, 7545673, 10488147, 10498628, 10734056, 7622448, 23765404, 9687537, 9169459, 9336350, 10910894, 9207005, 20219869
2. CCR5 (C-C chemokine receptor type 5): listed by CellCall (via LIANA), CellChatDB (via LIANA), CellChatDB v2, CellPhoneDB (via LIANA), CellPhoneDB v5, CellTalkDB, Cellinker (via LIANA), ConnectomeDB2025, Guide to Pharmacology (via LIANA), HPMR (via LIANA), ICELLNET (via LIANA), ICELLNET v2, LIANA consensus, LRdb, NicheNet v1, NicheNet v2, OmniPath ligrecextra, Pavlicev 2017, Qiao 2014, Ramilowski 2015, connectomeDB2020, iTALK; CCL signalling; secreted signaling; KEGG: hsa04060; Signaling by Chemokines; ligand-receptor; Chemokine: CC; secreted ligand; literature supported; stimulation; cytokine; PMID 15251452, 22633458, 10699158, 12964882, 11170631, 16298345, 9790730, 11700073, 10477718, 8663314, 10364178, 9334377, 15075201, 23765404, 11734558, 9468473, 9169459, 20219869
3. ACKR2 (Atypical chemokine receptor 2): listed by CellChatDB (via LIANA), CellChatDB v2, CellPhoneDB (via LIANA), CellPhoneDB v5, CellTalkDB, Cellinker (via LIANA), ConnectomeDB2025, ICELLNET (via LIANA), ICELLNET v2, LIANA consensus, LRdb, NicheNet v1, NicheNet v2, OmniPath ligrecextra, Pavlicev 2017, Ramilowski 2015, connectomeDB2020, iTALK; CCL signalling; secreted signaling; Signaling by Chemokines; ligand-receptor; Chemokine: CC; secreted ligand; inferred from the human pair; literature supported; predicted; cytokine; PMID 26740381, 24218476, 22633458, 10699158, 9405404
4. CCR3 (C-C chemokine receptor type 3): listed by CellCall (via LIANA), CellPhoneDB (via LIANA), CellPhoneDB v5, CellTalkDB, Cellinker (via LIANA), ConnectomeDB2025, LIANA consensus, LRdb, NicheNet v1, NicheNet v2, OmniPath ligrecextra, Qiao 2014, Ramilowski 2015, connectomeDB2020, iTALK; Signaling by Chemokines; ligand-receptor; secreted ligand; inferred from the human pair; literature supported; predicted; stimulation; cytokine; PMID 24218476, 7594543, 7622448
5. CCR4 (C-C chemokine receptor type 4): listed by CellCall (via LIANA), CellTalkDB, ConnectomeDB2025, LIANA consensus, LRdb, NicheNet v1, NicheNet v2, OmniPath ligrecextra, Qiao 2014, Ramilowski 2015, connectomeDB2020, iTALK; secreted ligand; literature supported; predicted; stimulation; cytokine; PMID 8573157
6. CXCR5 (C-X-C chemokine receptor type 5): listed by CellCall (via LIANA), NicheNet v1, Qiao 2014; predicted
7. ACKR4 (Atypical chemokine receptor 4): listed by NicheNet v1; predicted
8. CCBP2: listed by Qiao 2014
9. NA: listed by iTALK; cytokine